1-deoxy-2,3-hexodiulose-6-phosphate (cpd34178) in ModelSEED biochemistry

formula C6H9O8P, charge -2, mass 240.106; SMILES CC(=O)C(=O)C(O)C(O)COP(=O)([O-])[O-]; InChIKey FYFJULGGTFPARF-UHFFFAOYSA-L

MetaCyc CPD-20125

Formed in:
- beta-D-Fructose 1,6-bisphosphate => Phosphate + 1-deoxy-2,3-hexodiulose-6-phosphate (rxn41693)
- H2O + Phosphate + (2E)-ethylidene-4-hydroxy-5-methyl-3(2H)-furanone => 1-deoxy-2,3-hexodiulose-6-phosphate (rxn43825)